sulfopropanediol 3-dehydrogenase
Rhea reaction RHEA:28074

Enzyme classification: EC 1.1.1.308, sulfopropanediol 3-dehydrogenase
Equation: (2R)-3-sulfopropanediol + 2 NAD(+) + H2O = (2R)-3-sulfolactate + 2 NADH + 3 H(+)
Left side:
- (2R)-3-sulfopropanediol [(2R)-3-sulfopropanediol(1−)]: CHEBI:60997; formula C3H7O5S, charge -1; SMILES O=S(=O)([O-])C[C@H](O)CO
- H2O [water]: CHEBI:15377; formula H2O, charge 0; SMILES O
- 2 x NAD(+) [NAD(1−)]: CHEBI:57540; formula C21H26N7O14P2, charge -1; SMILES NC(=O)c1ccc[n+]([C@@H]2O[C@H](COP(=O)([O-])OP(=O)([O-])OC[C@H]3O[C@@H](n4cnc5c(N)ncnc54)[C@H](O)[C@@H]3O)[C@@H](O)[C@H]2O)c1
Right side:
- (2R)-3-sulfolactate [(R)-3-sulfolactate]: CHEBI:58738; formula C3H4O6S, charge -2; SMILES O=C([O-])[C@@H](O)CS(=O)(=O)[O-]
- 2 x NADH [NADH(2−)]: CHEBI:57945; formula C21H27N7O14P2, charge -2; SMILES NC(=O)C1=CN([C@@H]2O[C@H](COP(=O)([O-])OP(=O)([O-])OC[C@H]3O[C@@H](n4cnc5c(N)ncnc54)[C@H](O)[C@@H]3O)[C@@H](O)[C@H]2O)C=CC1
- 3 x H(+) [hydron]: CHEBI:15378; formula H, charge 1; SMILES [H+]
Reaction SMILES (left to right): O=S(=O)([O-])C[C@H](O)CO.NC(=O)C1=CC=C[N+]([C@@H]2O[C@H](COP(=O)([O-])OP(=O)([O-])OC[C@H]3O[C@@H](N4C=NC5=C4N=CN=C5N)[C@H](O)[C@@H]3O)[C@@H](O)[C@H]2O)=C1.NC(=O)C1=CC=C[N+]([C@@H]2O[C@H](COP(=O)([O-])OP(=O)([O-])OC[C@H]3O[C@@H](N4C=NC5=C4N=CN=C5N)[C@H](O)[C@@H]3O)[C@@H](O)[C@H]2O)=C1.[H]O[H]>>O=C([O-])[C@@H](O)CS(=O)(=O)[O-].NC(=O)C1=CN([C@@H]2O[C@H](COP(=O)([O-])OP(=O)([O-])OC[C@H]3O[C@@H](N4C=NC5=C4N=CN=C5N)[C@H](O)[C@@H]3O)[C@@H](O)[C@H]2O)C=CC1.NC(=O)C1=CN([C@@H]2O[C@H](COP(=O)([O-])OP(=O)([O-])OC[C@H]3O[C@@H](N4C=NC5=C4N=CN=C5N)[C@H](O)[C@@H]3O)[C@@H](O)[C@H]2O)C=CC1.[H+].[H+].[H+]
Status: approved, chemically balanced.
Gene Ontology function: GO:0102157 sulfopropanediol 3-dehydrogenase activity
Cross-references: MetaCyc RXN-11727; KEGG R09545

Enzymes curated in Swiss-Prot (2 proteins, 2 organisms):
- Cupriavidus pinatubonensis (strain JMP 134 / LMG 1197) (Cupriavidus necator (strain JMP 134)): hpsN, Sulfopropanediol 3-dehydrogenase (Q46N53; experimental; PMID:20150239)
- Ruegeria pomeroyi (strain ATCC 700808 / DSM 15171 / DSS-3) (Silicibacter pomeroyi): hpsN, Sulfopropanediol 3-dehydrogenase (Q5LVV1; by sequence model)

Literature: PMID:20150239
